Pathway figure: Pulmonary vascular smooth muscle cell activation
Paper: Hemoglobin induced cell trauma indirectly influences endothelial TLR9 activity resulting in pulmonary vascular smooth muscle cell activation. Zoe Loomis, et al. PLoS One. 2017;12(2):e0171219. PMC5289566, F6

Caption: Hb redox reactions cause lipid peroxidation that leads to release of uncontained nucleic acids from either necrotic cell death or excision of damaged mitochondrial (mt) DNA. Uncontained nucleic acid CpG motifs from necrotic cells are capable of activating TLR9 on adjacent endothelial cells after being endocytosed. Alternatively, endothelial cell TLR9 activation may occur autogenously in endothelial cells from damaged mt DNA. TLR9 activation upregulates IL-6 that induces a pro-growth, pro-migration smooth muscle cell phenotype contributing to pulmonary vascular disease.
